H2BC4: pathway-derived functional interactions
Reactome functional interaction network. Organism: Homo sapiens.

H2BC4 is acted on by [catalysis] ATF2.
H2BC4 is acted on by [expression control] BCL3, CEBPB.
H2BC4 is functionally linked, without direction, to [same complex, shared input] CDC73, CTR9, LEO1, PAF1, RNF20, RNF40, RPS27A, RTF1, SKIC8, UBA52, UBB, UBC, UBE2A, UBE2B, WAC.